Extracellular exchange in Methanosarcina barkeri str. Fusaro
Subsystem of iAF692, a genome-scale metabolic model of Methanosarcina barkeri str. Fusaro. It holds 70 reactions.

Boundary reactions, extracellular space, leaves the system: Sulfate; Thiamin; Trimethylamine; (R)-Pantothenate; L-Proline; Pyruvate; Unknown riboflavin degradation product; Sulfur; Riboflavin; Urea; L-Valine; Zinc; 4-Hydroxyphenylacetate; Acetate; R Acetoin; L-Alanine; (S)-2-Acetolactate; Biotin; Calcium; Cobinamide; Cob(I)alamin; Cob(I)alamin-HBI; Cadmium; Methane; Methanethiol; Citrate; Chloride; Carbon monoxide; Copper; Dimethylamine; Dimethyl sulfide; Ethanolamine; Fe2+; Iron (Fe3+); Folate; Glycolaldehyde; D-Gluconate; L-Glutamate; Glycine; D-Glyceraldehyde; Glycine betaine; Glycerol; Hydrogen; L-Isoleucine; Indole 3 acetate; Potassium; L-Leucine; L-Lysine; Magnesium; Methylamine; Manganese; Molybdate; Phenylacetic acid; Thiosulfate; Unknown degradation product of cbl1 for adocbl-HBI synthesis.

Boundary reactions, extracellular space, both ways: Phosphate; Sulfite; 4-Aminobenzoate; CO2; Co2+; L-Cysteine; H2O; H+; Methanol; Nitrogen; Sodium; Nicotinate; Ammonium; Nickel.

Boundary reactions, extracellular space, enters the system: Hydrogen sulfide.